Organism: Homo sapiens

Regulation collected from pathway and interaction resources:
ESR1 (Estrogen receptor) activates [this gene product] [Lit-BM-17, SPIKE; PMID 25303530, 26153859, 10096242]
PRKACA (cAMP-dependent protein kinase catalytic subunit alpha) acts on [this gene product] [InnateDB, PhosphoSite, iPTMnet; PMID 25479686, 16109788, 28498822]
CDK2 (Cyclin-dependent kinase 2) inhibits [this gene product] [PhosphoSite, REACH, SIGNOR, iPTMnet; PMID 27053161, 24820417]
[this gene product] ([this gene product]) activates [this gene product] [HINT, SIGNOR; PMID 23142663, 16386358]
SMAD3 (SMAD family member 3) activates [this gene product] [SignaLink3, Wang; PMID 11790301, 23331499]
STAT6 (Signal transducer and activator of transcription 6) activates [this gene product] [SIGNOR, SPIKE; PMID 12947222, 17312100]
ASH2L (Set1/Ash2 histone methyltransferase complex subunit ASH2) activates [this gene product] [SIGNOR; PMID 25258321]
FBXW7 (F-box/WD repeat-containing protein 7) inhibits [this gene product] [SIGNOR; PMID 24820417]
MYB (Transcriptional activator Myb) activates [this gene product] [SPIKE, Wang; PMID 17641686]
PAX8 (Paired box protein Pax-8) acts on [this gene product] [SPIKE; PMID 16319112]
SIX1 (Homeobox protein SIX1) activates [this gene product] [SPIKE; PMID 12874121]
SMO (Protein smoothened) activates [this gene product] [SIGNOR; PMID 17139329]
Signalling regulators without a cited paper, each activates [this gene product]: EP300 [Wang, iPTMnet]; JUNB [Cui2007, Wang]; MAML1, MAML2, MAPK14, NOTCH1, RBPJ, STK17A [Wang]
Signalling regulators without a cited paper, each inhibits [this gene product]: IFNL1, STAT1, TBX21 [Wang]
[this gene product] ([this gene product]) induces transcription of [this gene product] [ExTRI, GOA, HTRI, HTRIdb, KEGG, PAZAR, ReMap, TRRUST, DoRothEA confidence A; PMID 12594267, 17616709, 17658279, 19559773, 20484083, 21383068, 23684985, 24578067, 7720565]
FOXP3 (Forkhead box protein P3) induces transcription of [this gene product] [GEREDB, HTRIdb; PMID 20944002, 20554955]
IKZF1 (DNA-binding protein Ikaros) induces transcription of [this gene product] [ExTRI, GEREDB, NTNU.Curated; PMID 18941217, 19124715]
NOTCH1 (Neurogenic locus notch homolog protein 1) induces transcription of [this gene product] [TFactS; PMID 15356142, 17658279]
RBPJ (Recombining binding protein suppressor of hairless) induces transcription of [this gene product] [TFactS; PMID 15356142, 17658279]
STAT6 (Signal transducer and activator of transcription 6) induces transcription of [this gene product] [ExTRI, KEGG, NTNU.Curated; PMID 20956546, 22841009]
TBX21 (T-box transcription factor TBX21) induces transcription of [this gene product] [ARACNe-GTEx, ExTRI, KEGG, NTNU.Curated, TRRUST, DoRothEA confidence A; PMID 16520391, 17075044]
TP63 (Tumor protein 63) induces transcription of [this gene product] [ExTRI, NTNU.Curated; PMID 17632082, 19719829]
ARID5B (AT-rich interactive domain-containing protein 5B) induces transcription of [this gene product] [SIGNOR; PMID 29326336]
BCL6 (B-cell lymphoma 6 protein) represses transcription of [this gene product] [ExTRI, GEREDB, NTNU.Curated; PMID 12594267]
EBF1 (Transcription factor COE1) represses transcription of [this gene product] [ENCODE-distal, ExTRI, NTNU.Curated; PMID 23684985]
EZH2 (Histone-lysine N-methyltransferase EZH2) represses transcription of [this gene product] [ExTRI, NTNU.Curated; PMID 22986524]
GFI1B (Zinc finger protein Gfi-1b) represses transcription of [this gene product] [ExTRI, GEREDB, NTNU.Curated; PMID 17272506]
MEN1 (Menin) regulates transcription of [this gene product] [TRRUST; PMID 20484083]
MYB (Transcriptional activator Myb) induces transcription of [this gene product] [GOA, TRRUST, DoRothEA confidence D; PMID 20484083]
NFATC2 (Nuclear factor of activated T-cells, cytoplasmic 2) induces transcription of [this gene product] [ExTRI, NTNU.Curated; PMID 19056736]
NFKB1 (Nuclear factor NF-kappa-B p105 subunit) induces transcription of [this gene product] [ENCODE-distal, KEGG, ReMap, TRRUST, DoRothEA confidence A; PMID 20660789]
RELA (Transcription factor p65) induces transcription of [this gene product] [KEGG, TRRUST, DoRothEA confidence A; PMID 20660789]
SATB1 (DNA-binding protein SATB1) induces transcription of [this gene product] [ExTRI, NTNU.Curated, TRRUST, DoRothEA confidence D; PMID 20126258]
SMAD1 (SMAD family member 1) induces transcription of [this gene product] [SIGNOR; PMID 22219353]
SMAD5 (SMAD family member 5) induces transcription of [this gene product] [SIGNOR; PMID 22219353]
SP1 (Transcription factor Sp1) induces transcription of [this gene product] [ENCODE-distal, ExTRI, NTNU.Curated, TRRUST, DoRothEA confidence D; PMID 15486968]
STAT1 (Signal transducer and activator of transcription 1-alpha/beta) induces transcription of [this gene product] [ExTRI, PAZAR, RegNetwork, TRED, DoRothEA confidence A; PMID 19124715]
TCF7L2 (Transcription factor 7-like 2) induces transcription of [this gene product] [TRRUST, DoRothEA confidence D; PMID 22951069]
ZC3H8 (Zinc finger CCCH domain-containing protein 8) represses transcription of [this gene product] [ExTRI, GEREDB, NTNU.Curated; PMID 12077251]
ZEB1 (Zinc finger E-box-binding homeobox 1) represses transcription of [this gene product] [ExTRI, NTNU.Curated; PMID 15486968]
ZNF503 (Zinc finger protein 503) represses transcription of [this gene product] [SIGNOR; PMID 28258171]
Transcription factors without a cited paper, each regulates transcription of [this gene product]: E2F1 [PAZAR, RegNetwork, TRED, DoRothEA confidence A]; FOS [JASPAR, KEGG, PAZAR, DoRothEA confidence A]; JUN [HOCOMOCO, KEGG, DoRothEA confidence C]; PAX8 [TFe, DoRothEA confidence A]
hsa-miR-27a targets the mRNA of [this gene product] [miRTarBase; PMID 26834155]
hsa-miR-29b targets the mRNA of [this gene product] [miRTarBase; PMID 23354167]
hsa-miR-455-3p targets the mRNA of [this gene product] [miRTarBase; PMID 31492753]
Small molecules without a cited paper, each acts on [this gene product]: 126941, 2723601, 30323, 31703, 5743, 5755, 5865, 5978, 6253, 667490 [CancerDrugsDB]
Phosphorylation at Thr156 by CDK2 [PhosphoSite, REACH, SIGNOR; PMID 27053161, 24820417]
Phosphorylation at Ser308 by PRKACA [PhosphoSite]
Phosphorylation at Ser309 by PRKACA [PhosphoSite]
Binding partners, no direction known: ETS1 [HPRD, SPIKE; PMID 10212281, 16189514]; ETS2 [HPRD, SPIKE; PMID 10212281, 16189514]; HDAC3 [HINT, InnateDB; PMID 17075044, 29453984]; HIF1AN [KEGG]; IL2 [KEGG]; LMO1 [BioGRID, HPRD, InnateDB; PMID 9020185, 9819382]; LMO2 [HPRD, InnateDB, SPIKE; PMID 9819382, 9020185, 16189514]; NEUROD1 [SPIKE; PMID 15003631]; NFATC1 [KEGG]; STAT5A [KEGG]

Intercellular roles and location: intracellular
SignaLink pathways: WNT

Target: GATA3
Identifier: P23771
Protein name: Trans-acting T-cell-specific transcription factor GATA-3